Reaction: O-(S-2E-butenoylpantetheine-4'-phosphoryl)-L-serine residue + H2O = O-(S-3R-hydroxybutanoylpantetheine-4'-phosphoryl)-L-serine residue
Mass and charge balanced.

The same reaction in each source database:
- MetaCyc: a (3R)-3-hydroxybutanoyl-[acp] => H2O + a (2E)-but-2-enoyl-[acp]
- MetaCyc: a (3R)-3-hydroxybutanoyl-[acp domain within a fatty acid synthase] => a (2E)-but-2-enoyl-[acp domain within a fatty acid synthase] + H2O
- ModelSEED: Beta-3-hydroxybutyryl-ACPs = H2O + Crotonyl-ACPs

Names: (3R)-3-hydroxybutanoyl-[acyl-carrier-protein] hydratase; (3R)-3-hydroxybutanoyl-[acyl-carrier protein] hydro-lyase (but-2-enoyl-[acyl-carrier protein]-forming); (3R)-3-hydroxybutanoyl-[acyl-carrier-protein] hydro-lyase; (3R)-3-hydroxybutanoyl-[acyl-carrier-protein] hydro-lyase (but-2-enoyl-[acyl-carrier protein]-forming); 3-hydroxybutyryl acyl carrier protein dehydratase; beta-hydroxybutyryl acyl carrier  protein dehydrase; beta-hydroxybutyryl acyl carrier protein (ACP) dehydrase; beta-hydroxybutyryl acyl carrier protein dehydrase; crotonoyl-[acyl-carrier-protein] hydratase; crotonyl acyl carrier protein hydratase; enoyl acyl carrier protein hydrase; 4.2.1.58-RXN.c; fatty-acid synthase system; fatty-acyl-CoA synthase system; 3-hydroxyacyl-[acyl-carrier-protein] dehydratase
EC numbers: 2.3.1.85 (fatty-acid synthase system); 2.3.1.86 (fatty-acyl-CoA synthase system); 4.2.1.58 (Transferred entry: 4.2.1.59); 4.2.1.59 (3-hydroxyacyl-[acyl-carrier-protein] dehydratase)
Source identifiers: MetaCyc 4.2.1.58-RXN, MetaCyc RXN66-616, ModelSEED rxn18935
MetaNetX MNXR115599
